Pathway: dimethylallyl diphosphate biosynthesis
Organism: Chloroherpeton thalassium (strain ATCC 35110 / GB-78)

Class: Isoprenoid biosynthesis

Sub-pathway: dimethylallyl diphosphate from (2E)-4-hydroxy-3-methylbutenyl diphosphate
Step 1 of 1: 4-hydroxy-3-methylbut-2-enyl diphosphate reductase, gene ispH (Ctha_0114), UniProt B3QSU2, EC 1.17.7.4
  isopentenyl diphosphate + 2 oxidized [2Fe-2S]-[ferredoxin] + H2O = (2E)-4-hydroxy-3-methylbut-2-enyl diphosphate + 2 reduced [2Fe-2S]-[ferredoxin] + 2 H(+) [RHEA:24488]
  dimethylallyl diphosphate + 2 oxidized [2Fe-2S]-[ferredoxin] + H2O = (2E)-4-hydroxy-3-methylbut-2-enyl diphosphate + 2 reduced [2Fe-2S]-[ferredoxin] + 2 H(+) [RHEA:24825]
  Cofactors: [4Fe-4S] cluster
  Evidence for the pathway: by sequence model
